Organism: Homo sapiens

Steps in order:

(1) Phosphorylation of SHC by SYK kinase
Inputs: SHC1-2 + 3 ATP
Outputs: p-Y239,Y240,Y317-SHC1-2 + 3 ADP
Compartment: cytosol
Catalyst: Clustered p:LYN:p-FCERI:IgE:allergen:p-6Y-SYK [plasma membrane], protein tyrosine kinase activity (active unit: p-6Y-SYK) (EC 2.7.10.2)
SHC is an adapter protein that has been implicated in Ras activation. Mast cells express two isoforms of 46 and 52 kDa. Both isoforms of SHC have two domains, an N-terminal phosphotyrosine-binding (PTB) domain and a C-terminal SH2 domain that allows Shc to bind to proteins containing phosphorylated tyrosine residues. Following receptor stimulation, SHC is phosphorylated by Src kinases Syk on Y239, Y240 and Y317 (p56 isoform). Both phosphotyrosines Y239 and Y317 creates the binding site for the SH2 domain of GRB2.
Where:
  p-Y239,Y240,Y317-SHC1-2: with O4'-phospho-L-tyrosine at 239, O4'-phospho-L-tyrosine at 240, O4'-phospho-L-tyrosine at 317
  Clustered p:LYN:p-FCERI:IgE:allergen:p-6Y-SYK = complex of Allergen:p-LYN:p-FCERI:IgE aggregate, p-6Y-SYK
  Allergen:p-LYN:p-FCERI:IgE aggregate = complex of p-LYN:p-FCERI:IgE aggregate, Allergen
  p-LYN:p-FCERI:IgE aggregate = complex of p-FCERI aggregate, IgE, p-Y397-LYN
  IgE = complex of IgE Heavy Chain, Ig Antibody Light Chain
  IgE Heavy Chain = complex of Ig Heavy Chain V Region, IGHE
  Ig Heavy Chain V Region = any of IgH heavy chain V-III region VH26 precursor (IGHV3-23), IGHV7-81(1-?), IGHV(1-?), Ig heavy chain V-I region EU (IGHV1-69), Ig heavy chain V-I region HG3 (IGHV1-46), Ig heavy chain V-II region MCE (IGHV2-5), Ig heavy chain V-II region NEWM (IGHV4-59), Ig heavy chain V-II region OU (IGHV2-70), Ig heavy chain V-II region WAH (IGHV4-39), Ig heavy chain V-III region BRO (IGHV3-13), Ig heavy chain V-III region BUT (IGHV3-53), Ig heavy chain V-III region CAM (IGHV3-30), Ig heavy chain V-III region DOB (IGHV3-9), Ig heavy chain V-III region JON (IGHV3-7), Ig heavy chain V-III region KOL (IGHV3-33), Ig heavy chain V-III region TRO (IGHV3-11), Ig heavy chain V-III region WEA (IGHV3-48), Ig heavy chain V-II region ARH-77 (IGHV4-34), IGHV1-2
  Ig Antibody Light Chain = any of Ig Kappa, Ig Lambda
  Ig Kappa = complex of Ig Kappa Light Chain V Region, IGKC
  Ig Kappa Light Chain V Region = any of IGKV4-1, IGKV1-5, IGLV(23-?), IGKV A18 (IGKV2-29), Ig kappa chain V region EV15 (IGKV5-2), Ig kappa chain V-I region AG (IGKV1D-33), Ig kappa chain V-I region AU (IGKV1D-33), Ig kappa chain V-I region BAN (IGKV1-16), Ig kappa chain V-I region DEE (IGKV1D-39), Ig kappa chain V-I region Daudi (IGKV1D-39), Ig kappa chain V-I region Gal (IGKV1-17), Ig kappa chain V-I region HK101 (IGKV1D-16), Ig kappa chain V-I region Wes (IGKV1D-12), Ig kappa chain V-II region Cum (IGKV2D-40), Ig kappa chain V-II region FR (IGKV2D-28), Ig kappa chain V-II region RPMI 6410 (IGKV2-30), Ig kappa chain V-III region B6 (IGKV3-20), Ig kappa chain V-III region POM (IGKV3-15), Ig kappa chain V-III region VG (IGKV3-11), IGHV1-2, IGKV1-12, IGKV2-28 (IGKV2D-28), IGKV2D-30, IGKV3D-20
  Ig Lambda = complex of Ig Lambda C region, Ig Lambda Light Chain V Region
  Ig Lambda C region = any of IGLC1, IGLC2, IGLC3, IGLC6, IGLC7
  Ig Lambda Light Chain V Region = any of IGLV8-61(1-?), IGLV4-3, IGLV1-36(1-?), IGLV2-18(1-?), IGLV2-33(1-?), IGLV3-16(1-?), IGLV5-37(1-?), IGLV1-40(1-?), IGLV1-44(1-?), IGLV3-22(1-?), IGLV7-43(1-?), IGLV5-45(1-?), IGLV4-60(1-?), IGLV10-54(1-?), IGLV2-11(1-?), IGLV2-23(1-?), IGLV3-25(1-?), IGLV3-27(1-?), IGLV3-12(1-?), IGLV7-46(1-?), IGLV11-55(1-?), IGLV4-69(1-?), Ig lambda chain V region 4A (IGLV7-43), Ig lambda chain V-I region HA (IGLV1-47), Ig lambda chain V-I region NEW (IGLV1-51), Ig lambda chain V-I region NEWM (IGLV1-40), Ig lambda chain V-I region VOR (IGLV1-44), Ig lambda chain V-II region BOH (IGLV2-11), Ig lambda chain V-II region MGC (IGLV2-8), Ig lambda chain V-II region NEI (IGLV2-23), Ig lambda chain V-II region TOG (IGLV2-14), Ig lambda chain V-III region LOI (IGLV3-21), Ig lambda chain V-III region SH (IGLV3-19), Ig lambda chain V-IV region Bau (IGLV3-1), Ig lambda chain V-IV region Hil (IGLV3-25), Ig lambda chain V-IV region Kern (IGLV3-27), Ig lambda chain V-VI region AR (IGLV6-57)
  p-Y397-LYN: with O4'-phospho-L-tyrosine at 397
  p-6Y-SYK: with O4'-phospho-L-tyrosine at 348, O4'-phospho-L-tyrosine at 352, O4'-phospho-L-tyrosine at 525, O4'-phospho-L-tyrosine at 526, O4'-phospho-L-tyrosine at 131, O4'-phospho-L-tyrosine at 323
PMID: 9199344, 8663278, 10523831
Leads to: step 2

(2) Interaction of GRB2:SOS complex with p-SHC1
Inputs: p-Y239,Y240,Y317-SHC1-2 + GRB2-1:SOS1
Outputs: p-SHC1:GRB2:SOS
Compartment: cytosol
GRB2 is an adapter protein that contains a central SH2 domain flanked by N- and C-terminal SH3 domains. GRB2 acts downstream of receptor protein-tyrosine kinases and is involved in Ras and MAP kinase pathway activation by associating with the guanine exchange factor (GEF) SOS. GRB2 is constitutively bound to SOS through its SH3 domains, which interact with a proline-rich sequence in the C-terminal part of SOS (Chardin et al. 1993). GRB2-SOS complex binds to phosphotyrosine Y239 and Y317 of SHC1. SHC1 associates with the tyrosine-phosphorylated ITAMs of the FCERI beta-chain and can recruit SOS to membrane. SHC1 and SOS have also been described to associate with LAT via GRB2. Shc binding to Phospho-ITAMs (in vitro binding to phospho peptides) has never been linked to any biological function (activation) and is probably not relevant in a physiological setting.
Where:
  GRB2-1:SOS1 = complex of GRB2-1, SOS1
  p-SHC1:GRB2:SOS = complex of p-Y239,Y240,Y317-SHC1-2, GRB2-1:SOS1
PMID: 17365510, 9199344, 19909365, 8493579
Leads to: step 3
Leads on, in another pathway, to: Recruitment of GRB2:SOS to p-10Y-NTAL

(3) Recruitment of GRB2:SOS to p-5Y-LAT
Inputs: p-SHC1:GRB2:SOS [cytosol] + p-5Y-LAT-2 [plasma membrane]
Outputs: p-5Y-LAT:p-SHC1:GRB2:SOS1 [plasma membrane]
GRB2 is an adapter protein that contains a central SH2 domain flanked by N- and C-terminal SH3 domains. GRB2 acts downstream of receptor protein-tyrosine kinases and is involved in Ras and MAP kinase pathway activation by associating with the guanine exchange factor (GEF) SOS. GRB2 is constitutively bound to SOS through its SH3 domains, which interact with a proline-rich sequence in the C-terminal part of SOS (Chardin et al. 1993). Following phosphorylation of LAT, the GRB2:SOS complex binds to the phosphorylated tyrosines and is thereby translocated to the inner face of the plasma membrane where inactive RAS:GDP resides. The three distal tyrosines, Y171, Y191 and Y226 of LAT are responsible for GRB2 association (Balagopalan et al. 2010, Zhang et al. 2000).
Where:
  p-5Y-LAT-2: with O4'-phospho-L-tyrosine at 127, O4'-phospho-L-tyrosine at 132, O4'-phospho-L-tyrosine at 171, O4'-phospho-L-tyrosine at 191, O4'-phospho-L-tyrosine at 226
  p-5Y-LAT:p-SHC1:GRB2:SOS1 = complex of p-SHC1:GRB2:SOS, p-5Y-LAT-2
PMID: 20610546, 8663278, 10811803, 8493579
Follows, from another pathway: Phosphorylation of LAT by p-SYK
Leads to: step 4, step 18
Leads on, in another pathway, to: RAS GEFs promote RAS nucleotide exchange

(4) Recruitment of GADS:SLP-76 to p-5Y-LAT
Inputs: p-5Y-LAT:p-SHC1:GRB2:SOS1 [plasma membrane] + GADS:SLP76 [cytosol]
Outputs: p-5Y-LAT:p-SHC1:GRB2:SOS1:GADS:SLP76 [plasma membrane]
Gads/GRAP2 (GRB2-related adapter protein 2) is member of the GRB2 adaptor family with a central SH2 domain and linker region flanked by amino- and carboxy-terminal SH3 domains. SLP-76 associates constitutively via its central 20-amino acid proline-rich domain with the C-terminal SH3 domain of Gads, which recruits it to LAT following receptor stimulation. Upon LAT phosphorylation, Gads:SLP-76 complex principally binds to phosphorylated LAT tyrosine 191, with a reduced amount of binding to phosphorylated tyrosine 171 and no interaction with phosphorylated tyrosines 132 or 226 (Houtman et al. 2004, Zhu et al. 2003). Gads may promote cross-talk between the LAT and SLP-76 signaling complexes, thereby coupling membrane-proximal events to downstream signaling pathways (Liu et al. 1999). The LAT-Gads-SLP-76 complex creates a platform for the recruitment of multiple signaling molecules, including PLCgamma1, GRB2, NCK, Rho GEFs, VAV and the Tec-family kinases ITK and BTK (Liu et al. 1999 & 2001, Asada et al. 1999, Yablonski et al. 2001).
Where:
  GADS:SLP76 = complex of LCP2, GRAP2
  p-5Y-LAT:p-SHC1:GRB2:SOS1:GADS:SLP76 = complex of p-5Y-LAT:p-SHC1:GRB2:SOS1, GADS:SLP76
PMID: 16467851, 15065860, 10224278, 11607830, 11390650, 10021361, 12496416
Leads to: step 17, step 5

(5) Phosphorylation of SLP-76 by p-SYK
Inputs: p-5Y-LAT:p-SHC1:GRB2:SOS1:GADS:SLP76:PLCG [plasma membrane] + 3 ATP [cytosol]
Outputs: 3 ADP [cytosol] + p-5Y-LAT:p-SHC1:GRB2:SOS1:GADS:p-Y113,Y128,Y145-SLP-76:PLCG [plasma membrane]
Catalyst: Clustered p:LYN:p-FCERI:IgE:allergen:p-6Y-SYK [plasma membrane], protein tyrosine kinase activity (active unit: p-6Y-SYK) (EC 2.7.10.2)
SLP-76 lacks intrinsic catalytic activity and acts as a scaffold, recruiting other proteins for correct localization during molecular signal transduction (Bogin et al. 2007). Activation of FCERI leads to tyrosine phosphorylation of SLP-76 (Gross et al. 1999). SLP-76 has three potential tyrosine phosphorylation sites within its amino terminus region: Y113, Y128, and Y145. Phosphorylation may be mediated by SYK, analogous to the role of ZAP-70 in phosphorylating T-cell SLP-76 (Bubeck-Wardenberg et al. 1996).
Where:
  p-5Y-LAT:p-SHC1:GRB2:SOS1:GADS:SLP76:PLCG = complex of p-5Y-LAT:p-SHC1:GRB2:SOS1:GADS:SLP76, PLC gamma1,2
  PLC gamma1,2 = any of PLCG1, PLCG2
  p-5Y-LAT:p-SHC1:GRB2:SOS1:GADS:p-Y113,Y128,Y145-SLP-76:PLCG = complex of GADS:p-Y113,Y128,Y145-SLP-76, p-5Y-LAT:p-SHC1:GRB2:SOS1, PLC gamma1,2
  GADS:p-Y113,Y128,Y145-SLP-76 = complex of p-Y113,128,145-LCP2, GRAP2
  p-Y113,128,145-LCP2: with O4'-phospho-L-tyrosine at 113, O4'-phospho-L-tyrosine at 128, O4'-phospho-L-tyrosine at 145
PMID: 10026222, 8702662, 19592646, 8995445, 17420479
Leads to: step 6

(6) Recruitment of VAV to p-SLP-76
Inputs: p-5Y-LAT:p-SHC1:GRB2:SOS1:GADS:p-Y113,Y128,Y145-SLP-76:PLCG [plasma membrane] + VAV1,2,3 [cytosol]
Outputs: p-5Y-LAT:p-SHC1:GRB2:SOS1:GADS:p-Y113,Y128,Y145-SLP-76:PLCG1:VAV [plasma membrane]
VAV an activator of RAC-GTPases, is redistributed to plasma membrane and is phosphorylated following engagement of FCERI. Phosphorylated SLP-76 tyrosines Y113 and Y128 (112Y and 128Y in mouse) provide binding sites for the SH2 domains of VAV. The binding of VAV to these phosphotyrosine residues may link SLP-76 to the Jun amino-terminal kinase (JNK) pathway and the actin cytoskeleton (Kettner et al. 2003).
In addition to its known role as guanine nucleotide exchange factor (GEF), VAV also modulates cytokine production in mast cells. VAV1-deficient bone marrow-derived mast cells exhibited reduced degranulation and cytokine production and calcium release in addition of reduced activation of c-Jun NH2-terminal kinase 1 (JNK1), although tyrosine phosphorylation of FCERI, SYK and LAT was normal (Manetz et al. 2001, Arudchandran et al. 2000, Song et al. 1999).
Where:
  VAV1,2,3 = any of VAV1, VAV2, VAV3
  p-5Y-LAT:p-SHC1:GRB2:SOS1:GADS:p-Y113,Y128,Y145-SLP-76:PLCG1:VAV = complex of p-5Y-LAT:p-SHC1:GRB2:SOS1:GADS:p-Y113,Y128,Y145-SLP-76:PLCG, VAV1,2,3
PMID: 10395673, 10620604, 10934226, 11340169, 12640123, 8673706, 21659545
Leads to: step 7
Leads on, in another pathway, to: Recruitment of TEC kinases to p-SLP-76

(7) Phosphorylation and activation of VAV
Inputs: p-5Y-LAT:p-SHC1:GRB2:SOS1:GADS:p-Y113,Y128,Y145-SLP-76:PLCG1:VAV [plasma membrane] + ATP [cytosol]
Outputs: p-5Y-LAT:GRB2:SOS1:GADS:p-Y113,Y128,Y145-SLP-76:PLCG1:PIP3:p-VAV [plasma membrane] + ADP [cytosol]
Activators (+): PIP3 [plasma membrane]
Phosphorylation of VAV stimulates its GEF activity for RAC1, and thus it plays an important role in linking FCERI to the RAC1-JNK pathway. VAV exists in an auto-inhibitory state, folded in such a way as to inhibit the GEF activity of its DH domain. This folding is mediated through binding of tyrosines in the acidic domain to the DH domain and through binding of the calponin homology (CH) domain to the C1 region. Activation of VAV may involve three events which relieve this auto-inhibition: phosphorylation of tyrosines in the acidic domain causes them to be displaced from the DH domain; binding of a ligand to the CH domain may cause it to release the C1 domain; binding of the PI3K product PIP3 to the PH domain may alter its conformation (Aghazadeh et al. 2000). VAV is phosphorylated on tyrosine residue (Y174 in VAV1/172 in VAV2/173 in VAV3) in the acidic domain. This is mediated by SYK and Src-family tyrosine kinases (Deckert et al. 1996, Schuebel et al. 1998). Once activated, VAV is involved in the activation of RAC1, PAK1, MEK and ERK and cytokine production.
Where:
  p-5Y-LAT:GRB2:SOS1:GADS:p-Y113,Y128,Y145-SLP-76:PLCG1:PIP3:p-VAV = complex of p-5Y-LAT:p-SHC1:GRB2:SOS1:GADS:p-Y113,Y128,Y145-SLP-76:PLCG, p-VAV family
  p-VAV family = any of p-Y174-VAV1, p-Y172-VAV2, p-Y173-VAV3
  p-Y174-VAV1: with O4'-phospho-L-tyrosine at 174
  p-Y172-VAV2: with O4'-phospho-L-tyrosine at 172
  p-Y173-VAV3: with O4'-phospho-L-tyrosine at 173
  PIP3 = 1-phosphatidyl-1D-myo-inositol 3,4,5-trisphosphate(7-)
PMID: 11007481, 10395673, 9099726, 8986718
Leads to: step 8

(8) Activation of RAC1 by VAV
Inputs: GTP [cytosol] + p-5Y-LAT:GRB2:SOS1:GADS:p-Y113,Y128,Y145-SLP-76:PLCG1:PIP3:p-VAV [plasma membrane] + RAC1:GDP [cytosol]
Outputs: p-5Y-LAT:GRB2:SOS1:GADS:p-Y113,Y128,Y145-SLP-76:PLCG1:PIP3:p-VAV:RAC1-GTP [plasma membrane] + GDP [cytosol]
Catalyst: p-5Y-LAT:GRB2:SOS1:GADS:p-Y113,Y128,Y145-SLP-76:PLCG1:PIP3:p-VAV [plasma membrane], guanyl-nucleotide exchange factor activity (active unit: p-VAV family)
Rac1 exists in inactive state in the cytosol until the reception of extracellular signals by the cell. To be functional Rac1 is rapidly targeted to the plasma membrane upon cell stimulation. The main factors involved in this mobilisation are the Rac GEFs like VAV and phospholipids (PtdIns(4,5)P2, PtdIns(3,4,5) P3) and lipid rafts at the plasma membrane. VAV catalyses the disassociation of GDP from Rac1 by modifying the nucleotide-binding site such that GDP is released and subsequently replaced. The incoming GTP occupies the nucleotide binding site and finally displaces VAV from Rac1 (Bos et al. 2007, Bustelo et al. 2012).
Where:
  RAC1:GDP = complex of GDP, RAC1
  p-5Y-LAT:GRB2:SOS1:GADS:p-Y113,Y128,Y145-SLP-76:PLCG1:PIP3:p-VAV:RAC1-GTP = complex of PIP3, RAC1:GTP, p-5Y-LAT:p-SHC1:GRB2:SOS1:GADS:p-Y113,Y128,Y145-SLP-76:PLCG, p-VAV family
  RAC1:GTP = complex of GTP, RAC1
PMID: 12670394, 17540168, 22714419
Leads to: step 9

(9) Recruitment of PAK to the membrane by binding active RAC1
Inputs: p-5Y-LAT:GRB2:SOS1:GADS:p-Y113,Y128,Y145-SLP-76:PLCG1:PIP3:p-VAV:RAC1-GTP [plasma membrane] + PAK dimer [cytosol]
Outputs: p-5Y-LAT:GRB2:SOS1:GADS:p-Y113,Y128,Y145-SLP-76:PLCG1:PIP3:p-VAV:RAC1-GTP:PAK dimer [plasma membrane]
PAK1 kinase is a member of serine/threonine protein kinase family and is widely believed as mediator between Cdc42 and Rac1 and the JNK signal transduction pathway. PAK1 is involved in regulating FCERI mediated mast cell degranulation via effects on calcium mobilisation and cytoskeletal changes (Allen et al. 2009). The conventional PAK family contains a N-terminal conserved Cdc42/Rac-interacting binding domain (CRIB) that overlaps a kinase inhibitory (KI) domain and a C-terminal catalytic domain. PAK1 molecules form trans-inhibited homodimers in which the N-terminal kinase inhibitory (KI) domain of one PAK1 molecule in the dimer binds and inhibits the C-terminal catalytic domain of the other. Isoprenylated Rac1/Cdc42-GTP localized to the membrane recruits PAK1 by binding to the N-terminal CRIB domain. Binding of activated Cdc42/Rac1, breaks the PAK1-dimer and removes the trans-inhibition and stimulates serine/threonine kinase activity of that allows autophosphorylation (Lu & Mayer 1999, Parrini et all. 2009, Zhao et al. 2005).
Where:
  PAK dimer = any of PAK1 dimer, PAK2 dimer
  PAK1 dimer = complex of 2 PAK1
  PAK2 dimer = complex of 2 PAK2
  p-5Y-LAT:GRB2:SOS1:GADS:p-Y113,Y128,Y145-SLP-76:PLCG1:PIP3:p-VAV:RAC1-GTP:PAK dimer = complex of p-5Y-LAT:GRB2:SOS1:GADS:p-Y113,Y128,Y145-SLP-76:PLCG1:PIP3:p-VAV:RAC1-GTP, PAK dimer
PMID: 9989831, 15548136, 19124833, 19574218
Leads to: step 10

(10) Autophosphorylation of PAK
Inputs: p-5Y-LAT:GRB2:SOS1:GADS:p-Y113,Y128,Y145-SLP-76:PLCG1:PIP3:p-VAV:RAC1-GTP:PAK dimer [plasma membrane] + 4 ATP [cytosol]
Outputs: 4 ADP [cytosol] + p-5Y-LAT:GRB2:SOS1:GADS:p-Y113,Y128,Y145-SLP-76:PLCG1:PIP3:p-VAV:RAC1-GTP [plasma membrane] + 2 p-2Y-PAK [cytosol]
Catalyst: p-5Y-LAT:GRB2:SOS1:GADS:p-Y113,Y128,Y145-SLP-76:PLCG1:PIP3:p-VAV:RAC1-GTP:PAK dimer [plasma membrane], protein serine/threonine kinase activity (active unit: PAK dimer) (EC 2.7.11.-)
Upon dimer disassociation PAK1 autophosphorylates in both cis- and trans- manner. Serine 144 (S144) in the GTPase-binding domain and threonine 423 (T423) in the activation loop are the target sites for autophosphorylation (Parrini et al. 2002).
Where:
  p-2Y-PAK = any of p-S144,T423-PAK1, p-S141,T402-PAK2
  p-S144,T423-PAK1: with O-phospho-L-serine at 144, O-phospho-L-threonine at 423
  p-S141,T402-PAK2: with O-phospho-L-serine at 141, O-phospho-L-threonine at 402
PMID: 11278486, 11804587
Leads to: step 11

(11) Autophosphorylation and activation of MEKK1
Inputs: MAP3K1 + 2 ATP
Outputs: 2 ADP + p-T1400,T1412-MAP3K1
Compartment: cytosol
Catalyst: MAP3K1, MAP kinase kinase kinase activity (EC 2.7.11.25)
Activators (+): p-2Y-PAK
FCERI aggregation has been shown to activate JNK as well as protein kinases upstream of JNK, such as MEKK1 (Mitogen-activated protein kinase/ERK Kinase Kinase-1) and JNK kinase (JNKK). PAK has been shown to be the upstream kinase involved in the activation of MEKK1, however no direct phosphorylation of MEKK1 by PAK is observed. Two threonine residues at positions 1400 and 1412 (analogous to 1381 and 1393 in mouse) in the activation loop of MEKK1 between the kinase subdomains VII and VIII are essential for its catalytic activity. The catalytic domain of MEKK1 is able to autophosphorylate these residues, enhancing its own activity.
Where:
  p-T1400,T1412-MAP3K1: with O-phospho-L-threonine at 1400, O-phospho-L-threonine at 1412
Leads to: step 16, step 12

(12) Phosphorylation of MEK7 by MEKK1
Inputs: MAP2K7 + 2 ATP
Outputs: 2 ADP + p-S271,T275-MAP2K7
Compartment: cytosol
Catalyst: p-T1400,T1412-MAP3K1, protein serine/threonine kinase activity (EC 2.7.11.-)
MKK7 is activated by MEKK1 and the residues serine 271 and threonine 275 are the potential phosphorylation sites that are crucial for its kinase activity (phosphorylation sites are based on sequence alignment with MAP kinase kinase family members).
Where:
  p-S271,T275-MAP2K7: with O-phospho-L-serine at 271, O-phospho-L-threonine at 275
PMID: 11306453, 9639556
Leads to: step 13

(13) Phosphorylation of human JNKs by activated MKK4/MKK7
Inputs: MAPK8,9,10 + 2 ATP
Outputs: phosphorylated JNKs: MAPK8_MAPK9_MAPK10 + 2 ADP
Compartment: cytosol
Catalyst: p-MAP2K4/p-MAP2K7, JUN kinase kinase activity (EC 2.7.12.2)
Activated human JNK kinases (MKK4 and MKK7) phosphorylate Thr183 and Tyr185 residues in the characteristic Thr-Pro-Tyr phosphoacceptor loop of each JNK.
JNK is differentially regulated by MKK4 and MKK7 depending on the stimulus. MKK7 is the primary activator of JNK in TNF, LPS, and PGN responses. However, TLR3 cascade requires both MKK4 and MKK7. Some studies reported that in three JNK isoforms tested MKK4 shows a striking preference for the tyrosine residue (Tyr-185), and MKK7 a striking preference for the threonine residue (Thr-183).
Where:
  MAPK8,9,10 = any of MAPK8, MAPK9, MAPK10
  phosphorylated JNKs: MAPK8_MAPK9_MAPK10 = any of p-T,Y-MAPK8, p-T183,Y185-MAPK9, p-T221,Y223-MAPK10
  p-T,Y-MAPK8: with O-phospho-L-threonine, O4'-phospho-L-tyrosine
  p-T183,Y185-MAPK9: with O-phospho-L-threonine at 183, O4'-phospho-L-tyrosine at 185
  p-T221,Y223-MAPK10: with O-phospho-L-threonine at 221, O4'-phospho-L-tyrosine at 223
  p-MAP2K4/p-MAP2K7 = any of p-S271,T275-MAP2K7, p-S257,T261-MAP2K4
  p-S257,T261-MAP2K4: with O-phospho-L-serine at 257, O-phospho-L-threonine at 261
PMID: 11062067, 18713996, 16186825, 9162092, 13130464, 17875933
Follows, from another pathway: Activated TAK1 phosphorylates MKK4/MKK7
Leads to: step 14

(14) Activated human JNKs migrate to nucleoplasm
Inputs: phosphorylated JNKs: MAPK8_MAPK9_MAPK10 [cytosol]
Outputs: Phosphorylated JNKs: MAPK8, MAPK9, MAPK10 [nucleoplasm]
c-Jun NH2 terminal kinase (JNK) plays a role in conveying signals from the cytosol to the nucleus, where they associate and activate their target transcription factors.
Where:
  Phosphorylated JNKs: MAPK8, MAPK9, MAPK10 = any of p-T,Y-MAPK8, p-T183,Y185-MAPK9, p-T221,Y223-MAPK10
PMID: 12193592, 13130464, 9195981
Leads to: step 15
Leads on, in another pathway, to: Phosphorylated MAPKs phosphorylate ATF-2

(15) Activated JNKs phosphorylate c-JUN
Inputs: JUN + 2 ATP
Outputs: 2 ADP + p-S63,S73-JUN
Compartment: nucleoplasm
Catalyst: Phosphorylated JNKs: MAPK8, MAPK9, MAPK10, JUN kinase activity (EC 2.7.11.24)
JNK (c-Jun N-terminal Kinase) phosphorylates several transcription factors including c-Jun after translocation to the nucleus.
Where:
  p-S63,S73-JUN: with O-phospho-L-serine at 63, O-phospho-L-serine at 73
PMID: 10871633, 9561845, 18793328
Leads to: step 20
Leads on, in another pathway, to: Formation of Activated Protein 1 (AP-1) complex. ATF2/c-JUN heterodimer.

(16) Phosphorylation of MEK4 by MEKK1
Inputs: MAP2K4 + 2 ATP
Outputs: 2 ADP + p-S257,T261-MAP2K4
Compartment: cytosol
Catalyst: p-T1400,T1412-MAP3K1, protein serine/threonine kinase activity (EC 2.7.11.-)
Activated MEKK1 then phosphorylates and activates SAPK/Erk kinase (SEK1), also known as MKK4 or Jun kinase kinase (JNKK) on serine and threonine residues at positions 257 and 261, respectively.
PMID: 7997270, 7855889

(17) Recruitment of PLC-gamma to SLP-76 and p-5Y-LAT
Inputs: p-5Y-LAT:p-SHC1:GRB2:SOS1:GADS:SLP76 [plasma membrane] + PLC gamma1,2 [cytosol]
Outputs: p-5Y-LAT:p-SHC1:GRB2:SOS1:GADS:SLP76:PLCG [plasma membrane]
The phospholipase PLC-gamma is an important mediator of TCR, FCERI and DAP12 signal transduction. PLC-gamma hydrolyzes phosphatidylinositol 4,5-bisphosphate (PIP2) to produce inositol 1,4,5-trisphosphate (IP3) and diacylglycerol (DAG) and in-turn promotes the Ca+2 influx and activation of NFAT. Activation of PLC-gamma1 entails the binding of PLC-gamma1 to both LAT and SLP-76 adapter proteins. The amino-terminal SH2 domain of PLC-gamma1 was shown to preferentially bind phosphorylated LAT Y132 with high affinity and no detectable binding to phosphorylated tyrosines 171, 191, and 226. PLC-gamma1 was also shown to bind the adapter protein SLP-76 indirectly through GADS, which is bound to LAT at Y171 and Y191. SH3 domain of PLC-gamma1 associates with the proline-rich region of SLP-76 (Yablonski et al. 2001). PLC-gamma1 associates with Gads/SLP-76 complex before binding to p-Y132 of LAT (Houtman et al. 2005). PLC-gamma1 association with LAT is stabilized by Gads/SLP-76 bound to LAT (Zhu et al.2003). Association of PLC-gamma to LAT and SLP-76 couples it to the kinases (Syk and Tec family kinase) required for tyrosine phosphorylation and activation of PLC-gamma.
Mast cells express both PLC-gamma1 and PLC-gamma2 isoforms, which are phosphorylated by BTK/ITK and/or SYK. FCERI-dependent Ca2+ release requires the recruitment of PLC-gamma by SLP-76 and LAT. In mast cells, increased intracellular calcium triggers rapid release of preformed mediators, through a process of vesicle exocytosis, known as degranulation.
Recruitment and activation of phospholipase C gamma (PLC-gamma) is involved in DAP12 signal transduction. Phosphorylation of multiple substrates including PLC-gamma1 has been observed in Ly49D/DAP12 triggered NK cells (McVicar et al. 1998). In myeloid cells, PLC-gamma2 is recruited and then phosphorylated upon activation of TREM2 and DAP12 (Peng et al. 2010).
PMID: 15065860, 16081816, 20484116, 9830044, 10811803, 11390650, 12640123, 12471105, 12496416
Leads on, in another pathway, to: Phosphorylation of SLP-76 by p-SYK

(18) SOS mediated nucleotide exchange of RAS (SHC)
Inputs: p21 RAS:GDP [plasma membrane] + GTP [cytosol]
Outputs: GDP [cytosol] + p21 RAS:GTP [plasma membrane]
Catalyst: p-5Y-LAT:p-SHC1:GRB2:SOS1 [plasma membrane], guanyl-nucleotide exchange factor activity (active unit: SOS1)
GRB2-bound SOS promotes the formation of active GTP-bound RAS. This activates the mitogen-activated protein kinase (MAPK) cascade, leading to cell growth and differentiation.
Where:
  p21 RAS:GDP = complex of GDP, mature p21 RAS
  mature p21 RAS = any of S-Farn-Me-PalmS KRAS4A, S-Farn-Me PalmS NRAS, S-Farn-Me-2xPalmS HRAS, S-Farn-Me KRAS4B
  S-Farn-Me-PalmS KRAS4A: with S-farnesyl-L-cysteine methyl ester at 186, S-palmitoyl-L-cysteine at 180
  S-Farn-Me PalmS NRAS: with S-farnesyl-L-cysteine methyl ester at 186, S-palmitoyl-L-cysteine at 181
  S-Farn-Me-2xPalmS HRAS: with S-farnesyl-L-cysteine methyl ester at 186, S-palmitoyl-L-cysteine at 181, S-palmitoyl-L-cysteine at 184
  S-Farn-Me KRAS4B: with S-farnesyl-L-cysteine methyl ester at 185
  p21 RAS:GTP = complex of GTP, mature p21 RAS
PMID: 9690470

(19) c-FOS activation by phospho ERK1/2
Inputs: FOS + 4 ATP
Outputs: phosphorylated c-FOS + 4 ADP
Compartment: nucleoplasm
Catalyst: p-T,Y MAPK dimers, protein serine/threonine kinase activity (EC 2.7.11.-)
The Fos proteins(c-Fos, FosB, Fra1 and Fra2), which cannot homodimerize, form stable heterodimers with Jun proteins and thereby enhance their DNA binding activity.
On activation of the MAPK pathway, Ser-374 of Fos is phosphorylated by ERK1/2 and Ser-362 is phosphorylated by RSK1/2, the latter kinases being activated by ERK1/2. If stimulation of the MAPK pathway is sufficiently sustained, ERK1/2 can dock on an upstream FTYP amino acid motif, called the DEF domain (docking site for ERKs, FXFP), and phosphorylate Thr-331 and Thr-325.
Phosphorylation at specific sites enhances the transactivating potential of several AP-1 proteins, including Jun and Fos, without having any effect on their DNA binding activities. Thus, phosphorylation of Ser-362 and Ser-374 stabilizes c-Fos but has no demonstrated role in the control of transcriptional activity. On the contrary, phosphorylation of Thr-325 and Thr-331 enhances c-Fos transcriptional activity but has no demonstrated effect on protein turnover.
Where:
  phosphorylated c-FOS: with O-phospho-L-serine at 362, O-phospho-L-serine at 374, O-phospho-L-threonine at 325, O-phospho-L-threonine at 331
  p-T,Y MAPK dimers = any of phospho-ERK-1 dimer, p-Y185,Y187 MAPK1 dimer
  phospho-ERK-1 dimer = complex of 2 p-T202,Y204-MAPK3
  p-T202,Y204-MAPK3: with O-phospho-L-threonine at 202, O4'-phospho-L-tyrosine at 204
  p-Y185,Y187 MAPK1 dimer = complex of 2 p-T185,Y187-MAPK1
  p-T185,Y187-MAPK1: with O-phospho-L-threonine at 185, O4'-phospho-L-tyrosine at 187
PMID: 7588633, 12134156
Follows, from another pathway: Phosphorylated MAPKs translocate into the nucleus
Leads to: step 20

(20) Formation of Activated Protein 1 (AP-1) complex. cFOS/c-JUN heterodimer.
Inputs: phosphorylated c-FOS + p-S63,S73-JUN
Outputs: p-2S-cJUN:p-2S,2T-cFOS
Compartment: nucleoplasm
The bZIP domains of Jun and Fos form an X-shaped -helical structure, which binds to the palindromic AP-1 site (TGAGTCA) (Glover and Harrison, 1995).
Where:
  p-2S-cJUN:p-2S,2T-cFOS = complex of phosphorylated c-FOS, p-S63,S73-JUN
PMID: 9030721, 7816143
Leads on, in another pathway, to: AP-1 binding to CD274 gene; AP-1 transcription factor binds IL1A promoter; AP-1 transcription factor binds IGFBP7 promoter; ERK1/2-activated AP1 complex binds KDM6B promoter

Members (105): FOS, GRAP2, GRB2, HRAS, IGHE, IGHV, IGHV1-2, IGHV1-46, IGHV1-69, IGHV2-5, IGHV2-70, IGHV3-11, IGHV3-13, IGHV3-23, IGHV3-30, IGHV3-33, IGHV3-48, IGHV3-53, IGHV3-7, IGHV3-9, IGHV4-34, IGHV4-39, IGHV4-59, IGHV7-81, IGKC, IGKV1-12, IGKV1-16, IGKV1-17, IGKV1-5, IGKV1D-12, IGKV1D-16, IGKV1D-33, IGKV1D-39, IGKV2-29, IGKV2-30, IGKV2D-28, IGKV2D-30, IGKV2D-40, IGKV3-11, IGKV3-15, IGKV3-20, IGKV3D-20, IGKV4-1, IGKV5-2, IGLC1, IGLC2, IGLC3, IGLC6, IGLC7, IGLV, IGLV1-36, IGLV1-40, IGLV1-44, IGLV1-47, IGLV1-51, IGLV10-54, IGLV11-55, IGLV2-11, IGLV2-14, IGLV2-18, IGLV2-23, IGLV2-33, IGLV2-8, IGLV3-1, IGLV3-12, IGLV3-16, IGLV3-19, IGLV3-21, IGLV3-22, IGLV3-25, IGLV3-27, IGLV4-3, IGLV4-60, IGLV4-69, IGLV5-37, IGLV5-45, IGLV6-57, IGLV7-43, IGLV7-46, IGLV8-61, JUN, KRAS, LAT, LCP2, LYN, MAP2K4, MAP2K7, MAP3K1, MAPK1, MAPK10, MAPK3, MAPK8, MAPK9, NRAS, PAK1, PAK2, PLCG1, PLCG2, RAC1, SHC1, SOS1, SYK, VAV1, VAV2, VAV3

Name of the pathway: FCERI mediated MAPK activation
Reactome R-HSA-2871796

Parent pathway: Fc epsilon receptor (FCERI) signaling

Formation of the LAT signaling complex leads to activation of MAPK and production of cytokines. The sequence of events that leads from LAT to cytokine production has not been as clearly defined as the sequence that leads to degranulation. However, the pathways that lead to cytokine production require the guanine-nucleotide-exchange factors SOS and VAV that regulate GDP-GTP exchange of RAS. After its activation, RAS positively regulates the RAF-dependent pathway that leads to phosphorylation and, in part, activation of the mitogen-activated protein kinases (MAPKs) extracellular-signal-regulated kinase 1 (ERK1) and ERK2 (Gilfillan & Tkaczyk 2006).
PMID: 16470226, 19290926, 19909365, 17420272, 17122878